Pathway: LPS lipid A biosynthesis
Organism: Paraburkholderia phymatum (strain DSM 17167 / CIP 108236 / LMG 21445 / STM815) (Burkholderia phymatum)

Class: Bacterial outer membrane biogenesis

Member: Bifunctional protein GlmU, gene glmU (Bphy_2891), UniProt B2JIL7, EC 2.7.7.23, 2.3.1.157
  alpha-D-glucosamine 1-phosphate + acetyl-CoA = N-acetyl-alpha-D-glucosamine 1-phosphate + CoA + H(+) [RHEA:13725]
  N-acetyl-alpha-D-glucosamine 1-phosphate + UTP + H(+) = UDP-N-acetyl-alpha-D-glucosamine + diphosphate [RHEA:13509]
  Cofactors: Mg(2+)
  Location: Cytoplasm
  Function: Catalyzes the last two sequential reactions in the de novo biosynthetic pathway for UDP-N-acetylglucosamine (UDP-GlcNAc). The C-terminal domain catalyzes the transfer of acetyl group from acetyl coenzyme A to glucosamine-1-phosphate (GlcN-1-P) to produce N-acetylglucosamine-1-phosphate (GlcNAc-1-P), which is converted into UDP-GlcNAc by the transfer of uridine 5-monophosphate (from uridine 5-triphosphate), a reaction catalyzed by the N-terminal domain.
  Evidence for the pathway: by sequence model
Member: Lipid-A-disaccharide synthase, gene lpxB (Bphy_1325), UniProt B2JIB3, EC 2.4.1.182
  a lipid X + a UDP-2-N,3-O-bis[(3R)-3-hydroxyacyl]-alpha-D-glucosamine = a lipid A disaccharide + UDP + H(+) [RHEA:67828]
  Function: Condensation of UDP-2,3-diacylglucosamine and 2,3-diacylglucosamine-1-phosphate to form lipid A disaccharide, a precursor of lipid A, a phosphorylated glycolipid that anchors the lipopolysaccharide to the outer membrane of the cell.
  Evidence for the pathway: by sequence model
Member: UDP-3-O-acylglucosamine N-acyltransferase, gene lpxD (Bphy_1328), UniProt B2JIB6, EC 2.3.1.191
  a UDP-3-O-[(3R)-3-hydroxyacyl]-alpha-D-glucosamine + a (3R)-hydroxyacyl-[ACP] = a UDP-2-N,3-O-bis[(3R)-3-hydroxyacyl]-alpha-D-glucosamine + holo-[ACP] + H(+) [RHEA:53836]
  Function: Catalyzes the N-acylation of UDP-3-O-acylglucosamine using 3-hydroxyacyl-ACP as the acyl donor. Is involved in the biosynthesis of lipid A, a phosphorylated glycolipid that anchors the lipopolysaccharide to the outer membrane of the cell.
  Evidence for the pathway: by sequence model
